TBL2 (transducin (beta)-like 2)
Signalling relations curated in SPIKE. Organism: Homo sapiens.

- Upstream: ATM regulates (effect not stated) TBL2 by phosphorylation [Matsuoka 2007, PMID 17525332]
- Interacts with: KLHL8 (IP) [PMID 16713569]